Propyl Gallate
Homo sapiens, Comparative Toxicogenomics Database, MeSH D011435

Propyl Gallate results in increased expression of mRNA:
- AKR1C2, CYP1A1, HMOX1, MAFF (PMID 20491607)

Propyl Gallate results in increased activity of protein:
- ESR1, ESR2 (PMID 16756374)

Propyl Gallate results in increased expression of protein:
- CD86 (PMID 19665512)

Propyl Gallate results in decreased phosphorylation of protein:
- H2AX (PMID 26928355)

Propyl Gallate affects the activity of protein:
- MPO (PMID 24060682)

Interactions in context:
- Propyl Gallate binds to and results in decreased activity of ESR1 protein (PMID 19063592)
- [Propyl Gallate results in decreased phosphorylation of H2AX protein] inhibits the reaction [Camptothecin results in increased activity of and affects the localization of MDC1 protein] (PMID 26928355)
- Propyl Gallate inhibits the reaction [Camptothecin results in increased activity of and affects the localization of MDC1 protein] (PMID 26928355)

Effects on cell and tissue processes:
- Propyl Gallate results in increased cellular response to xenobiotic stimulus, in Skin, Cells, Cultured (PMID 33301901)
- [Propyl Gallate results in increased cellular response to xenobiotic stimulus] which results in increased regulation of DNA-templated transcription, in Skin, Cells, Cultured (PMID 33301901)
- Propyl Gallate inhibits the reaction [Camptothecin results in increased negative regulation of mitotic cell cycle], in MCF-7 Cells (PMID 26928355)
- Propyl Gallate inhibits the reaction [NADP results in increased oxidative demethylation], in Liver, Microsomes (PMID 8498088)
- Propyl Gallate inhibits the reaction [[NADP results in increased oxidative demethylation] which results in decreased methylation of tangeretin], in Liver, Microsomes (PMID 8498088)
- Propyl Gallate inhibits the reaction [[NADP results in increased oxidative demethylation] which results in increased chemical synthesis of Formaldehyde], in Liver, Microsomes (PMID 8498088)
